Pathway figure: Biosynthetic pathway of Alpha-santalene and Alpha-santalols in S
Paper: Biological Properties of Sandalwood Oil and Microbial Synthesis of Its Major Sesquiterpenoids. Xiaoguang Yan, et al. Biomolecules. 2024 Aug;14(8). PMC11352278, F3

Caption: The biosynthetic pathway of α-santalene and α-santalols in S. cerevisiae. The black arrows represent the steps catalyzed by native enzymes, and the red arrows represent the steps catalyzed by exogenous enzymes. Meanwhile, the dashed arrow represents a step that is depressed. (ERG10: acetoacetyl-CoA thiolase; ERG13: HMG-CoA synthase; HMG-CoA: 3-hydroxy-3-methyl-gluraryl-CoA; tHMG1 and tHMG2: a truncated HMG-CoA reductase; ERG12: mevalonate-5-kinase; ERG8: phosphomevalonate kinase; ERG19: mevalonate pyrophosphate decarboxylase; ERG20: (E, E)- FPP synthase; ERG9: squalene synthase; SanSyn: α-santalene synthase; CYP: cytochrome P450 monooxygenase; CPR2: NADPH-cytochrome P450 reductase
